Regulated entity: EZH2
Type: protein
Organism: Homo sapiens
Identifier: Q15910
Protein name: Histone-lysine N-methyltransferase EZH2

Curated causal relations that act on it:
1. PPP1R8 (Nuclear inhibitor of protein phosphatase 1) up-regulates the activity of EZH2 by binding; target modified by phosphorylation:Thr416.
  Evidence (PMID 23241245; Homo sapiens): Recruited NIPP1 enables the net phosphorylation of EZH2 by inhibiting its dephosphorylation by PP1.
2. USP36 (Ubiquitin carboxyl-terminal hydrolase 36) stabilizes EZH2 by deubiquitination at Lys222 (PRKFPSDkIFEAISS).
  Evidence (PMID 31434700; Homo sapiens, natural killer cell line): We observed a MELK-mediated increase of EZH2 S220 phosphorylation along with a concomitant loss of EZH2 K222 ubiquitination, suggesting a phosphorylation-dependent regulation of EZH2 ubiquitination. Furthermore, we identify USP36 as the deubiquitinating enzyme that deubiquitinates EZH2 at K222.
3. CDK2 (Cyclin-dependent kinase 2) up-regulates the activity of EZH2 by phosphorylation at Thr416 (EANSRCQtPIKMKPN).
  Evidence (PMID 23241245; Homo sapiens, HEK-293 cell): Here, we demonstrate that the phosphorylation of EZH2 by cyclin-dependent kinases at Thr416 creates a docking site for the ForkHead-associated domain of NIPP1.
4. CDK20 (Cyclin-dependent kinase 20) up-regulates the activity of EZH2 by phosphorylation.
  Evidence (PMID 25500144; Homo sapiens): In addition to the transcriptional feedback loop, we also identified a feed-forward loop in which CCRK induces EZH2 phosphorylation, thereby promoting p-EZH2 Ser21 -AR physical interaction for CCRK promoter co-occupancy and transcriptional activation.
5. JAK3 (Tyrosine-protein kinase JAK3) up-regulates the activity of EZH2 by phosphorylation at Tyr244 (AEELKEKyKELTEQQ).
  Evidence (PMID 28868240; Homo sapiens): These results demonstrate that phosphorylation of EZH2 by JAK3 on the Y244 increases the interaction with Polymerase II and decreases the association with PRC2 components promoting the expression of non-canonical genes. To explore the mechanism of JAK3 mediated EZH2 activation, the authors performed co-immunoprecipitation assays, which revealed interaction of EZH2 with JAK3 and polymerase II.
6. MAPK14 (Mitogen-activated protein kinase 14) up-regulates the activity of EZH2 by phosphorylation; target in SUZ12/EZH2.
  Evidence (PMID 21902831; Homo sapiens): P38 can phosphorylate the histone-lysine n-methyltransferase ezh2, the catalytic subunit of the polycomb repressive complex 2 (prc2), with phosphorylation of ezh2 necessary for prc2s association with the transcriptional repressor yy1 and subsequent chromatin remodelling.
7. MELK (Maternal embryonic leucine zipper kinase) stabilizes EZH2 by phosphorylation at Ser220 (RPPRKFPsDKIFEAI).
  Evidence (PMID 31434700; Homo sapiens, natural killer cell line): We observed a MELK-mediated increase of EZH2 S220 phosphorylation along with a concomitant loss of EZH2 K222 ubiquitination, suggesting a phosphorylation-dependent regulation of EZH2 ubiquitination.
8. ERG (Transcriptional regulator ERG) increases the expression of EZH2 by transcriptional regulation (indirect).
  Evidence (PMID 25277175; Homo sapiens): Increased expression of ERG or other ETS factors under control of androgen responsive promoter (TMPRSS2) is an inevitable consequence of the fusion events, and it activates transcriptional program that contributes to oncogenesis by upregulating expression of, among others, MYC, EZH2 and SOX9 and repressing NKX3.
9. ZDHHC5 (Palmitoyltransferase ZDHHC5) down-regulates the activity of EZH2 by palmitoylation.
  Evidence (PMID 28775165; Homo sapiens, glioma cell): Mechanistic investigations revealed that mutant p53 transcriptionally upregulated ZDHHC5 along with the nuclear transcription factor NF-Y. These events contributed to the development of glioma by promoting the self-renewal capacity and tumorigenicity of glioma stem-like cells, by altering the palmitoylation and phosphorylation status of the tumor suppressor EZH2.
10. AKT (protein family: AKT1, AKT2, AKT3) down-regulates the activity of EZH2 by phosphorylation at Ser21 (CWRKRVKsEYMRLRQ).
  Evidence (PMID 16224021; Homo sapiens): Enhancer of zeste homolog 2 (ezh2) is a methyltransferase that plays an important role in many biological processes through its ability to trimethylate lysine 27 in histone h3. Here, we show that akt phosphorylates ezh2 at serine 21 and suppresses its methyltransferase activity by impeding ezh2 binding to histone h3
11. AKT1 (RAC-alpha serine/threonine-protein kinase) down-regulates the activity of EZH2 by phosphorylation at Ser21 (CWRKRVKsEYMRLRQ).
  Evidence (PMID 16224021; Homo sapiens): Enhancer of zeste homolog 2 (ezh2) is a methyltransferase that plays an important role in many biological processes through its ability to trimethylate lysine 27 in histone h3. Here, we show that akt phosphorylates ezh2 at serine 21 and suppresses its methyltransferase activity by impeding ezh2 binding to histone h3
12. ATM (Serine-protein kinase ATM) down-regulates the quantity of EZH2 by phosphorylation at Ser734 (S-->L).
  Evidence (PMID 24162653; Homo sapiens): Enhancer of zeste homolog 2 (EZH2), a core catalytic component of polycomb repressive complex 2, is a new ATM kinase target, and ATM-mediated phosphorylation of EZH2 on Ser734 reduces protein stability. We verified that S734 is the predominant ATM site on EZH2 by performing ATM in vitro kinase assays using GST-EZH2 fusion proteins as substrates (Fig. 2b). The phosphorylation signal was nearly lost when the EZH2-S734A mutant was used as substrate
13. ATM (Serine-protein kinase ATM) destabilizes EZH2 by phosphorylation at Ser729 (LFFDYRYsQADALKY).
  Evidence (PMID 24162653; in vitro): Enhancer of zeste homolog 2 (EZH2), a core catalytic component of PRC2, is a new ATM kinase target, and ATM-mediated phosphorylation of EZH2 on Ser734 reduces protein stability.
14. CDK1 (Cyclin-dependent kinase 1) down-regulates EZH2 by phosphorylation at Thr487 (APAEDVDtPPRKKKR), Thr345 (LTAERIKtPPKRPGG).
  Evidence (PMID 21659531; Homo sapiens): Cdk1, which phosphorylates ezh2 at threonines 345 and 487.Phosphorylation of thr-345 and thr-487 promotes ezh2 ubiquitination and subsequent degradation by the proteasome
15. GSK3B (Glycogen synthase kinase-3 beta) down-regulates the activity of EZH2 by phosphorylation at Thr367 (NNSSRPStPTINVLE), Ser363 (GRLPNNSsRPSTPTI).
  Evidence (PMID 27494834; Homo sapiens): GSK3β phosphorylates EZH2 at Ser363 and Thr367 in vitro, and activating GSK3β upregulates Thr367 phosphorylationin vivo.
  Evidence (PMID 27494834; Homo sapiens): GSK3beta phosphorylates EZH2 at Ser363 and Thr367 in vitro, and activating GSK3beta upregulates Thr367 phosphorylationin vivo.
16. JAK2 (Tyrosine-protein kinase JAK2) down-regulates EZH2 by phosphorylation at Tyr641 (KNEFISEyCGEIISQ).
  Evidence (PMID 24469040; Homo sapiens): Oncogenic y641 mutations in ezh2 prevent jak2/beta-trcp-mediated degradationbeta-trcp ubiquitinates ezh2 and jak2-mediated phosphorylation on y641 directs beta-trcp-mediated ezh2 degradation.
17. MAPK14 (Mitogen-activated protein kinase 14) destabilizes EZH2 by phosphorylation at Thr367 (NNSSRPStPTINVLE).
  Evidence (PMID 28067271; Mus musculus, C2C12 cell): Here, we show that p38α kinase promotes EZH2 degradation in differentiating muscle cells through phosphorylation of threonine 372
18. NFIB (Nuclear factor 1 B-type) represses the expression of EZH2 by transcriptional regulation (indirect).
  Evidence (PMID 24553933; Homo sapiens): Nfibbinds to the ezh2 promoter and overexpression ofnfibrepresses ezh2 transcription.
19. BTRC (F-box/WD repeat-containing protein 1A) down-regulates EZH2 by ubiquitination.
  Evidence (PMID 24469040; Homo sapiens, lymphoma cell): _-trcp ubiquitinates ezh2 and jak2-mediated phosphorylation on y641 directs _-trcp-mediated ezh2 degradation.
20. PJA1 (E3 ubiquitin-protein ligase Praja-1) destabilizes EZH2 by ubiquitination.
  Evidence (PMID 28067271; Mus musculus, C2C12 cell): Biochemical and genetic evidence demonstrates that the MYOD-induced E3 ubiquitin ligase Praja1 (PJA1) is involved in regulating EZH2 levels upon p38α activation. EZH2 premature degradation in proliferating myoblasts is prevented by low levels of PJA1, its cytoplasmic localization and the lower activity towards unphosphorylated EZH2